MNXR135754: cardiolipin synthase (periplasmic, n-C18:0)

Reaction: cardiolipin tetraoctadecanoyl (MNXM164666) + glycerol (MNXM89612) = 2 Phosphatidylglycerol dioctadecanoyl (MNXM737494)
Not balanced or not checked.
Compounds:
- cardiolipin tetraoctadecanoyl (MNXM164666; seedM:cpd15430)
- glycerol (MNXM89612; chebi:17754), C3H8O3, charge 0, SMILES OCC(O)CO
- Phosphatidylglycerol dioctadecanoyl (MNXM737494; seedM:cpd15540)

The same reaction in each source database:
- ModelSEED rxn08231 (cardiolipin synthase (periplasmic, n-C18:0); CLPNS180pp; cardiolipin synthase (n-C18:0)): 2 Phosphatidylglycerol dioctadecanoyl = Glycerol + cardiolipin tetraoctadecanoyl
